ildr2 (ZFIN:ZDB-GENE-050706-83)
GO-CAM causal activity model. Organism: Danio rerio.

Annotated activities:
- ildr2b acts causally upstream of or within endoderm development [mutant phenotype: PMID 18654634]
- ildr2b acts causally upstream of or within pancreas development [mutant phenotype: PMID 18654634]